Pathway figure: Signalling pathways and cellular interactions mediated by microglia in DR
Paper: Mechanisms of action of retinal microglia in diabetic retinopathy (Review). Yuyang Bai, et al. Int J Mol Med. 2025 Dec;56(6). PMC12488210, F4
Possible Homo sapiens genes, matched automatically to the figure's text: TLR4, MYD88, TRAF6

Caption: Signalling pathways and cellular interactions mediated by microglia in DR. In DR, microglia express receptors such as C3a and C5a receptors, VEGFR and TLR4. The activation of these receptors triggers intracellular signalling pathways which subsequently activate downstream kinases. These signalling cascades lead to the activation of transcription factors such as NF-κB, resulting in the production and release of pro-inflammatory cytokines including IL-1β, TNF-α and IL-6. The released pro-inflammatory cytokines then act on Müller cells, promoting the release of VEGF. This process highlights the role of microglia in mediating inflammatory responses and angiogenesis in DR through these signalling pathways. DR, diabetic retinopathy; TLR-4, Toll-like receptor 4; MyD88, myeloid differentiation primary response 88; IRAK-4, interleukin-1 receptor-associated kinase 4; TRAF6, TNF receptor-associated factor 6; IKK, IκB kinase
